MNXR107610: isethionate:NADP+ oxidoreductase

Reaction: 2-hydroxyethane-1-sulfonate + NADP(+) = H(+) + sulfoacetaldehyde + NADPH
Mass and charge balanced.
Compounds:
- 2-hydroxyethane-1-sulfonate (MNXM1630; chebi:61904), C2H5O4S, charge -1, SMILES O=S(=O)([O-])CCO
- NADP(+) (MNXM5; chebi:58349), C21H25N7O17P3, charge -3, SMILES NC(=O)C1=CC=C[N+]([C@@H]2O[C@H](COP(=O)([O-])OP(=O)([O-])OC[C@H]3O[C@@H](N4C=NC5=C4N=CN=C5N)[C@H](OP(=O)([O-])[O-])[C@@H]3O)[C@@H](O)[C@H]2O)=C1
- H(+) (MNXM1; mnx:PROTON), H, charge 1, SMILES [H+]
- sulfoacetaldehyde (MNXM434; chebi:58246), C2H3O4S, charge -1, SMILES O=CCS(=O)(=O)[O-]
- NADPH (MNXM738702; chebi:57783), C21H26N7O17P3, charge -4, SMILES NC(=O)C1=CN([C@@H]2O[C@H](COP(=O)([O-])OP(=O)([O-])OC[C@H]3O[C@@H](N4C=NC5=C4N=CN=C5N)[C@H](OP(=O)([O-])[O-])[C@@H]3O)[C@@H](O)[C@H]2O)C=CC1
EC numbers: 1.1.1.313 (sulfoacetaldehyde reductase (NADPH))

The same reaction in each source database:
- KEGG R02600 (isethionate:NADP+ oxidoreductase): Sulfoacetaldehyde + NADPH + H+ <=> 2-Hydroxyethanesulfonate + NADP+
- MetaCyc RXN-12148: isethionate + NADP+ <= sulfoacetaldehyde + NADPH + H+
- Rhea 29591: 2-hydroxyethane-1-sulfonate + NADP(+) = sulfoacetaldehyde + NADPH + H(+)
- ModelSEED rxn39348 (isethionate:NADP+ oxidoreductase): NADPH + H+ + Sulfoacetaldehyde = NADP + Isethionate
